CTSD
Organism: Homo sapiens
Identifier: P07339
Protein name: Cathepsin D

Regulation collected from pathway and interaction resources:
ESR1 (Estrogen receptor) activates CTSD [SPIKE, Wang; PMID 6771293]
TP53 (Cellular tumor antigen p53) activates CTSD [SPIKE, Wang; PMID 18431400]
Signalling regulators without a cited paper, each inhibits CTSD: PTGS2 [Wang]
ESR1 (Estrogen receptor) induces transcription of CTSD [DoRothEA-A, ExTRI, HTRI, HTRIdb, KEGG, NTNU.Curated, PAZAR, TRRUST, DoRothEA confidence A; PMID 10037443, 11165043, 16219765, 18414489, 19383337, 19569049, 2350335, 7786196, 8195246, 8524236, 9731700]
SP1 (Transcription factor Sp1) induces transcription of CTSD [DoRothEA-A, ExTRI, HTRI, HTRIdb, TFactS, TRRD, DoRothEA confidence A; PMID 11165043, 7786196, 8195246]
ARNT (Aryl hydrocarbon receptor nuclear translocator) induces transcription of CTSD [ExTRI, TRRUST, DoRothEA confidence D; PMID 10471301, 9611253]
ESR2 (Estrogen receptor beta) induces transcription of CTSD [JASPAR, KEGG, NTNU.Curated, TRRUST, DoRothEA confidence A; PMID 10037443, 16219765]
TP53 (Cellular tumor antigen p53) induces transcription of CTSD [DoRothEA-reviews, ExTRI, RegNetwork, SIGNOR, TRED, TRRUST, DoRothEA confidence A; PMID 10029407, 11865007]
BRCA1 (Breast cancer type 1 susceptibility protein) represses transcription of CTSD [SIGNOR, TRRUST; PMID 11244506]
MYCN (N-myc proto-oncogene protein) induces transcription of CTSD [DoRothEA-A, HOCOMOCO, HTRI, HTRIdb, SIGNOR, TRRUST, DoRothEA confidence A; PMID 18566016]
NFATC3 (Nuclear factor of activated T-cells, cytoplasmic 3) induces transcription of CTSD [SIGNOR, TRRUST, DoRothEA confidence D; PMID 16219765]
NFATC4 (Nuclear factor of activated T-cells, cytoplasmic 4) induces transcription of CTSD [ExTRI, NTNU.Curated; PMID 16219765]
USF1 (Upstream stimulatory factor 1) induces transcription of CTSD [HOCOMOCO, JASPAR, RegNetwork, SIGNOR, TRED, TRRUST, DoRothEA confidence A; PMID 9731700]
USF2 (Upstream stimulatory factor 2) induces transcription of CTSD [HOCOMOCO, JASPAR, RegNetwork, SIGNOR, TRED, TRRUST, DoRothEA confidence A; PMID 9731700]
Transcription factors without a cited paper, each induces transcription of CTSD: ESR1+NCOA1, ESR1+NCOA2, ESR1+NCOA3, ESR2+NCOA1, ESR2+NCOA2, ESR2+NCOA3 [KEGG-MEDICUS]
hsa-miR-24-3p targets the mRNA of CTSD [miRTarBase; PMID 33964876]
Small molecules without a cited paper, each acts on CTSD: 2733335 [CancerDrugsDB]
Binding partners, no direction known: ALDOA [Cui2007, Wang]; CCL21 [HPRD, InnateDB; PMID 12651610]; CD4 [HPRD, SPIKE; PMID 11581410, 16189514]; DLD [Cui2007, Wang]; PSAP [HPRD, SPIKE; PMID 12083803, 16713569]; SERPINA4 [HINT, HPRD; PMID 11258665, 11341921]

Intercellular roles and location: extracellular, intracellular, receptor, secreted, secreted enzyme, secreted peptidase
NetPath pathways: Prolactin